# SCF(COI1) ubiquitin ligase complex, variant CUL1-RBX1B-ASK17
Organism: Arabidopsis thaliana
Complex Portal accession: CPX-1465
Also called: Cullin-Really Interesting New Gene E3 Ligase 1; SCF-COI1 ubiquitin-ligase complex; CRL1 complex; Cullin-RING Ligase 1 complex; Cullin-RING ubiquitin Ligase 1 complex; Cullin-RING E3 ubiquitin ligase 1
Assembly: Heterotetramer

SCF(COI1) is a member of the SCF (Skp1-Cullin-F-box) E3 ubiquitin ligase family, which catalyse the last step of ubiquitination cascade, promoting transfer of ubiquitin from an E2 enzyme to form a covalent bond with a substrate lysine. It perceives jasmonate signal and degrades Jasmonate ZIM Domain (JAZ) proteins, which repress the transcription factor MYC2 (Q39204) that binds to cis-acting elements of jasmonate response genes.

Properties: CUL1 is rigid and elongated and functions as a scaffold in the complex. ASK17 binds to the N-terminal Cullin repeat region 1 of CUL1 (CR1) and acts as an adapter recruiting the F-box protein COI1 which binds jasmonate and the substrate JAZ proteins. RBX1B binds to the C-terminal cullin-homology domain of CUL1 (CH) and recruits the E2 enzyme. N-terminal tri-helical F-box motif of COI1 binds to ASK17 via its C-terminal horseshoe-shaped solenoid domain formed by 18 tandem leucine-rich repeats (LRR). The top surface of the COI1 LRR domain has three long intra-repeat loops (loop-2, loop-12 and loop-14) that are involved in hormone and polypeptide substrate binding. The short Glu200-Val220 sequence of JAZ family protein TIFY10A (Q9LMA8) functions as the JAZ1 degron. Inositol pentakisphosphate functions as a cofactor of COI1 and potentiates jasmonate perception by the complex.

Gene Ontology: SCF ubiquitin ligase complex (GO:0019005); jasmonic acid mediated signaling pathway (GO:0009867); response to jasmonic acid (GO:0009753)

Components:
jasmonates (CHEBI:24937), 1 copy
zinc(2+) (CHEBI:29105), 3 copies
COI1 (Coronatine-insensitive protein 1, UniProt O04197), 1 copy
CUL1 (Cullin-1, UniProt Q94AH6), 1 copy
RBX1B (RING-box protein 1b, UniProt Q9M2B0), 1 copy
ASK17 (SKP1-like protein 17, UniProt Q9SL65), 1 copy

EC: 2.3.2.27
Evidence: biological system reconstruction evidence based on inference from background scientific knowledge used in manual assertion (ECO:0005547)
References: PMID 21554755, PMID 20927106